Ortholog: phosphatidylserine sn-1 acylhydrolase
KEGG ortholog K13618
Symbol: PLA1A
EC: 3.1.1.111

Reactions catalysed
* Phosphatidylserine + H2O <=> 2-Acyl-sn-glycero-3-phosphoserine + Fatty acid (R04034)

Pathways
* Glycerophospholipid metabolism (map00564)
* Ras signaling pathway (map04014)

Functional classification
* Enzymes > 3. Hydrolases > 3.1  Acting on ester bonds > 3.1.1  Carboxylic-ester hydrolases > 3.1.1.111  phosphatidylserine sn-1 acylhydrolase

Genes in model organisms
* Homo sapiens (human): PLA1A
* Mus musculus (house mouse): Pla1a
* Rattus norvegicus (rat): Pla1a
* Danio rerio (zebrafish): pla1a

Cross-references
* GO: 0008970

References
* Hosono H et al. Phosphatidylserine-specific phospholipase A1 stimulates histamine release from rat peritoneal mast cells through production of 2-acyl-1-lysophosphatidylserine. J Biol Chem 276:29664-70 (2001) PMID:11395520
